A pathway in Homo sapiens.

How the pathway is wired (the order is not curated; it follows the arrows of the diagram):
1. Palmitoyl-CoA + Serine is converted to 3-keto-sphinganine (catalysed by (SPTLC1, SPTLC2); Rhea 14762)
2. 3-keto-sphinganine is converted to Sphinganine (catalysed by KDSR; Rhea 22642)
3. Sphinganine + ATP is converted to Sphinganine-1-phosphate + ADP (catalysed by (SPHK2, SPHK1); Rhea 15466)
4. Sphinganine + CoA(22:0) is converted to C22DH-Cer (catalysed by CERS4)
5. Sphinganine + CoA(24:0) is converted to C24DH-Cer (catalysed by CERS2, CERS4)
6. Sphinganine + CoA(20:0) is converted to C20DH-Cer (catalysed by CERS4)
7. Sphinganine + CoA(26:1) is converted to C26:1DH-Cer (catalysed by CERS3)
8. Sphinganine + CoA(24:1) is converted to C24:1DH-Cer (catalysed by CERS2)
9. Sphinganine + CoA(14:0) is converted to C14DH-Ceramide (catalysed by (CERS5, CERS6))
10. Sphinganine + CoA(18:0) is converted to C18DH-Cer (catalysed by (CERS4, CERS1))
11. Sphinganine + CoA(16:0) is converted to C16DH-Cer (catalysed by (CERS5, CERS6); Rhea 36540; Kinetic info: [PMID:17977534]; PMID 17977534)
12. Sphinganine + CoA(26:0) is converted to C26DH-Cer (catalysed by CERS3)
13. Sphinganine-1-phosphate + H₂O is converted to Sphinganine (catalysed by (SGPP1, SGPP2); Rhea 27515; PMID 11756451)
14. Sphinganine-1-phosphate is converted to Hexadecanal + Ethanolamine-phosphate (catalysed by SGPL1)
15. C22DH-Cer is converted to C22DH CerP
16. C22DH-Cer is converted to C22DH SM
17. C22DH-Cer is converted to C22DH GlcCer
18. C22DH-Cer is converted to C22DH GalCer
19. C22DH-Cer is converted to C22 Cer
20. C22DH SM is converted to C22DH-Cer
21. C22 Cer is converted to C22 SM
22. C22 Cer is converted to C22 CerP
23. C22 Cer is converted to C22 GlcCer
24. C22 Cer is converted to C22 GalCer
25. C22 Cer is converted to Sphingosine (catalysed by ASAH1)
26. C22 SM is converted to C22 Cer
27. Sphingosine is converted to Sphingosine-1-phosphate (catalysed by (SPHK2, SPHK1))
28. Sphingosine-1-phosphate is converted to Sphingosine (catalysed by (Ppap2a (PLPP1), PLPP3, Ppap2c (PLPP2)))
29. Sphingosine-1-phosphate is converted to 1-Hexadecenal + Ethanolamine-phosphate (catalysed by SGPL1)
30. C24DH-Cer is converted to C24DH SM
31. C24DH-Cer is converted to C24DH CerP
32. C24DH-Cer is converted to C24DH GlcCer
33. C24DH-Cer is converted to C24DH GalCer
34. C24DH-Cer is converted to C24 Cer
35. C24DH SM is converted to C24DH-Cer
36. C24 Cer is converted to C24 SM
37. C24 Cer is converted to C24 CerP
38. C24 Cer is converted to C24 GlcCer
39. C24 Cer is converted to C24 GalCer
40. C24 Cer is converted to Sphingosine (catalysed by ASAH1)
41. C24 SM is converted to C24 Cer
42. C20DH-Cer is converted to C20DH CerP
43. C20DH-Cer is converted to C20DH SM
44. C20DH-Cer is converted to C20DH GlcCer
45. C20DH-Cer is converted to C20DH GalCer
46. C20DH-Cer is converted to C20 Cer
47. C20DH SM is converted to C20DH-Cer
48. C20 Cer is converted to C20 CerP
49. C20 Cer is converted to C20 SM
50. C20 Cer is converted to C20 GalCer
51. C20 Cer is converted to C20 GlcCer
52. C20 Cer is converted to Sphingosine (catalysed by ASAH1)
53. C20 SM is converted to C20 Cer
54. C26:1DH-Cer is converted to C26:1DH SM
55. C26:1DH-Cer is converted to C26:1DH CerP
56. C26:1DH-Cer is converted to C26:1DH GlcCer
57. C26:1DH-Cer is converted to C26:1DH GalCer
58. C26:1DH-Cer is converted to C26:1 Cer
59. C26:1DH SM is converted to C26:1DH-Cer
60. C26:1 Cer is converted to C26:1 SM
61. C26:1 Cer is converted to C26:1 CerP
62. C26:1 Cer is converted to C26:1 GlcCer
63. C26:1 Cer is converted to C26:1 GalCer
64. C26:1 Cer is converted to Sphingosine (catalysed by ASAH1)
65. C26:1 SM is converted to C26:1 Cer
66. C24:1DH-Cer is converted to C24:1DH CerP
67. C24:1DH-Cer is converted to C24:1DH SM
68. C24:1DH-Cer is converted to C24:1DH GlcCer
69. C24:1DH-Cer is converted to C24:1DH GalCer
70. C24:1DH-Cer is converted to C24:1 Cer
71. C24:1DH SM is converted to C24:1DH-Cer
72. C24:1 Cer is converted to C24:1 SM
73. C24:1 Cer is converted to C24:1 CerP
74. C24:1 Cer is converted to C24:1 GlcCer
75. C24:1 Cer is converted to C24:1 GalCer
76. C24:1 Cer is converted to Sphingosine (catalysed by ASAH1)
77. C24:1 SM is converted to C24:1 Cer
78. C18DH-Cer is converted to C18DH CerP
79. C18DH-Cer is converted to C18DH SM
80. C18DH-Cer is converted to C18DH GlcCer
81. C18DH-Cer is converted to C18DH GalCer
82. C18DH-Cer is converted to C18 Cer
83. C18DH SM is converted to C18DH-Cer
84. C18 Cer is converted to C18 CerP
85. C18 Cer is converted to C18 SM
86. C18 Cer is converted to C18 GlcCer
87. C18 Cer is converted to C18 GalCer
88. C18 Cer is converted to Sphingosine (catalysed by ASAH1)
89. C18 SM is converted to C18 Cer
90. C16DH-Cer leads to C16DH CerP (catalysed by CERK)
91. C16DH-Cer is converted to C16DH SM (catalysed by (SGMS1, SGMS2))
92. C16DH-Cer is converted to C16DH GlcCer (catalysed by UGCG)
93. C16DH-Cer is converted to C16DH GalCer (catalysed by UGT8)
94. C16DH-Cer is converted to C16 Cer (catalysed by (DEGS1, DEGS2))
95. C16DH SM is converted to C16DH-Cer (catalysed by SMPD1)
96. C16 Cer is converted to C16 CerP (catalysed by CERK)
97. C16 Cer is converted to C16 SM (catalysed by (SGMS1, SGMS2))
98. C16 Cer is converted to C16 GlcCer (catalysed by UGCG)
99. C16 Cer is converted to C16 GalCer (catalysed by UGT8)
100. C16 Cer is converted to Sphingosine (catalysed by ASAH1)
101. C16 SM is converted to C16 Cer (catalysed by SMPD1)
102. C26DH-Cer is converted to C26DH SM
103. C26DH-Cer is converted to C26DH CerP
104. C26DH-Cer is converted to C26DH GlcCer
105. C26DH-Cer is converted to C26DH GalCer
106. C26DH-Cer is converted to C26 Cer
107. C26DH SM is converted to C26DH-Cer
108. C26 Cer is converted to C26 SM
109. C26 Cer is converted to C26 CerP
110. C26 Cer is converted to C26 GlcCer
111. C26 Cer is converted to C26 GalCer
112. C26 Cer is converted to Sphingosine (catalysed by ASAH1)
113. C26 SM is converted to C26 Cer
114. High fat diet stimulates CERS5 (PMID 26853464)

Members (26): PLPP1, CERK, SGPP1, ASAH1, SGMS1, SPHK2, SGPL1, UGCG, SPTLC1, SPHK1, DEGS1, KDSR, SPTLC2, CERS4, CERS5, CERS6, SMPD1, DEGS2, SGMS2, PLPP3, PLPP2, UGT8, CERS1, CERS2, CERS3, SGPP2

Compounds: ATP (CHEBI:30616), 3-keto-sphinganine (LIPID MAPS LMSP01020002), Palmitoyl-CoA (LIPID MAPS LMFA07050360), Serine (PubChem-compound 5951), Hexadecanal (LIPID MAPS LMFA06000088), Ethanolamine-phosphate (PubChem-compound 1015), H₂O (CHEBI:15377), Sphingosine (LIPID MAPS LMSP01010001), Sphinganine (LIPID MAPS LMSP01020001), Sphinganine-1-phosphate (LIPID MAPS LMSP01050002), C16 CerP, C16DH CerP, C16 SM (LIPID MAPS LMSP03010003), C16 GlcCer (LIPID MAPS LMSP0501AA03), C16DH SM (LIPID MAPS LMSP03010004), C16DH GlcCer (LIPID MAPS LMSP0501AA04), C16 GalCer, C16DH GalCer, Sphingosine-1-phosphate (LIPID MAPS LMSP01050001), 1-Hexadecenal (LIPID MAPS LMFA06000088), CoA(16:0) (LIPID MAPS LMFA07050360), CoA(18:0) (CHEBI:15541), CoA(20:0) (CHEBI:15527), CoA(22:0) (CAS 24330-89-0), CoA(24:0) (CAS 24305-30-4), CoA(24:1) (CAS 88362-35-0), C16DH-Cer (LIPID MAPS LMSP02020001), CoA(26:0) (CAS 99313-57-2), CoA(26:1) (LIPID MAPS LMFA07050099), ADP (CHEBI:456216), CoA(14:0), C14DH-Ceramide, C16 Cer (LIPID MAPS LMSP02010004), C18 CerP, C18DH CerP, C18 SM (LIPID MAPS LMSP03010001), C18 GlcCer (LIPID MAPS LMSP0501AA05), C18DH SM (LIPID MAPS LMSP03010020), C18DH GlcCer (LIPID MAPS LMSP0501AA19), C18 GalCer, C18DH GalCer, C18DH-Cer (LIPID MAPS LMSP02020008), C18 Cer (LIPID MAPS LMSP02010006), C20 CerP, C20DH CerP, C20 SM (LIPID MAPS LMSP03010005), C20 GlcCer (LIPID MAPS LMSP0501AA06), C20DH SM (LIPID MAPS LMSP03010021), C20DH GlcCer (LIPID MAPS LMSP0501AA20), C20 GalCer, C20DH GalCer, C20DH-Cer (LIPID MAPS LMSP02020009), C20 Cer (LIPID MAPS LMSP02010007), C22 CerP, C22DH CerP, C22 SM (LIPID MAPS LMSP03010006), C22 GlcCer (LIPID MAPS LMSP0501AA07), C22DH SM (LIPID MAPS LMSP03010022), C22DH GlcCer (LIPID MAPS LMSP0501AA21), C22 GalCer, C22DH GalCer, C22DH-Cer (LIPID MAPS LMSP02020010), C22 Cer (LIPID MAPS LMSP02010008), C24 CerP, C24DH CerP, C24 SM (LIPID MAPS LMSP03010008), C24 GlcCer (LIPID MAPS LMSP0501AA09), C24DH SM (LIPID MAPS LMSP03010024), C24DH GlcCer (LIPID MAPS LMSP0501AA23), C24 GalCer, C24DH GalCer, C24DH-Cer (LIPID MAPS LMSP02020012), C24 Cer (LIPID MAPS LMSP02010012), C24:1 CerP, C24:1DH CerP, C24:1 SM (LIPID MAPS LMSP03010007), C24:1 GlcCer (LIPID MAPS LMSP0501AA08), C24:1DH SM (LIPID MAPS LMSP03010023), C24:1DH GlcCer (LIPID MAPS LMSP0501AA22), C24:1 GalCer, C24:1DH GalCer, C24:1DH-Cer (LIPID MAPS LMSP02020011), C24:1 Cer (LIPID MAPS LMSP02010009), C26:1 CerP, C26:1DH CerP, C26:1 SM (LIPID MAPS LMSP03010009), C26:1 GlcCer (LIPID MAPS LMSP0501AA10), C26:1DH SM (LIPID MAPS LMSP03010025), C26:1DH GlcCer (LIPID MAPS LMSP0501AA24), C26:1 GalCer, C26:1DH GalCer, C26:1DH-Cer (LIPID MAPS LMSP02020013), C26:1 Cer (LIPID MAPS LMSP02010010), C26 CerP, C26DH CerP, C26 SM (LIPID MAPS LMSP03010010), C26 GlcCer (LIPID MAPS LMSP0501AA11), C26DH SM (LIPID MAPS LMSP03010026), C26DH GlcCer (LIPID MAPS LMSP0501AA25), C26 GalCer, C26DH GalCer, C26DH-Cer (LIPID MAPS LMSP02020014), C26 Cer (LIPID MAPS LMSP02010011)

This is the pathway: Sphingolipid metabolism: integrated pathway
Homo sapiens pathway, WikiPathways WP4726
This pathway was inferred from Mus musculus pathway [WP4690_107209.gpml] with a 95.0% conversion rate.
Classified as: sphingolipid metabolic pathway; sphingolipid biosynthetic pathway; cholesterol biosynthetic pathway; sphingomyelin metabolic pathway

This pathway is inspired by the Lipidmaps>Sphingolipids pathway (all chain lengths). Sphingolipids are a class of lipids, which act as signal transduction and cell recognition molecules.

This pathway shows all different tail lengths and their conversions into specific products. All products are annotated with lipid-specific identifiers (if available). The general overview pathway can be found here.

Notes on components:
- Palmitoyl-CoA: aka CoA(16:0)
- C16 SM: SM = sphingomyelin
- C16DH SM: SM = sphingomyelin
- CoA(22:0): AKA "Coenzyme A, S-​docosanoate"
- CoA(24:0): AKA "Coenzyme A, S-​(tetracosanoate)​"
- CoA(24:1): AKA "Coenzyme A, S-​(15Z)​-​15-​tetracosenoate"
- CERS2: Original LipidMaps annotation
- CoA(26:0): AKA "Coenzyme A, S-​hexacosanoate"
- CERS4: Protein found in literature (not in original LipidMapsPW)
- C18 SM: SM = sphingomyelin
- C18DH SM: SM = sphingomyelin
- C20 SM: SM = sphingomyelin
- C20DH SM: SM = sphingomyelin
- C22 SM: SM = sphingomyelin
- C22DH SM: SM = sphingomyelin
- C24 SM: SM = sphingomyelin
- C24DH SM: SM = sphingomyelin
- C24:1 SM: SM = sphingomyelin
- C24:1DH SM: SM = sphingomyelin
- C26:1 SM: SM = sphingomyelin
- C26:1DH SM: SM = sphingomyelin
- C26 SM: SM = sphingomyelin
- C26DH SM: SM = sphingomyelin
Literature for components:
- 3-keto-sphinganine: PMID 12011104
- Palmitoyl-CoA: PMID 12011104
- Serine: PMID 12011104
- Sphinganine: PMID 12011104
- CERS5: PMID 16100120, 26853464, 15823095
- CERS6: PMID 15823095
- CERS1: PMID 15823095
- CERS2: PMID 15823095
- CERS4: PMID 15823095
- CERS5: PMID 15823095
- C16 Cer: PMID 12011104
References:
- Gosejacob D et al. (2016) Ceramide Synthase 5 Is Essential to Maintain C16:0-Ceramide Pools and Contributes to the Development of Diet-induced Obesity. J Biol Chem. PMID 26853464
- Mizutani Y et al. (2005) Mammalian Lass6 and its related family members regulate synthesis of specific ceramides. Biochem J. PMID 15823095
- Le Stunff H et al. (2002) Characterization of murine sphingosine-1-phosphate phosphohydrolase. J Biol Chem. PMID 11756451
- Merrill AH Jr (2002) De novo sphingolipid biosynthesis: a necessary, but dangerous, pathway. J Biol Chem. PMID 12011104
- Lahiri S et al. (2007) Kinetic characterization of mammalian ceramide synthases: determination of K(m) values towards sphinganine. FEBS Lett. PMID 17977534
- Dennis EA et al. (2010) A mouse macrophage lipidome. J Biol Chem. PMID 20923771
- Lahiri S et al. (2005) LASS5 is a bona fide dihydroceramide synthase that selectively utilizes palmitoyl-CoA as acyl donor. J Biol Chem. PMID 16100120